EC 2.4.2.4, thymidine phosphorylase (SABIO-RK enzyme)
Other names: thymidine:phosphate deoxy-alpha-D-ribosyltransferase; pyrimidine phosphorylase; thymidine-orthophosphate deoxyribosyltransferase; animal growth regulators, blood platelet-derived endothelial cell growth factors; blood platelet-derived endothelial cell growth factor; deoxythymidine phosphorylase; gliostatins; pyrimidine deoxynucleoside phosphorylase; thymidine:phosphate deoxy-D-ribosyltransferase
Class: Transferases > Glycosyltransferases > Pentosyltransferases

Reactions measured:
- Phosphate + Thymidine <-> Thymine + 2-Deoxy-D-ribose 1-phosphate
- Phosphate + 2'-Deoxyuridine <-> Uracil + 2-Deoxy-D-ribose 1-phosphate
- Phosphate + Uridine <-> Uracil + D-Ribose 1-phosphate
- Phosphate + Doxifluridine <-> 5-FU + 5-Deoxy-D-ribose 1-phosphate
- Phosphate + 5-Fluorouridine <-> D-Ribose 1-phosphate + 5-FU
- Phosphate + 5-Fluorodeoxyuridine <-> 2-Deoxy-D-ribose 1-phosphate + 5-FU